Reaction: L-threonate (MNXM1364438) [side 1] + H(+) (MNXM1) [side 2] + ADP (MNXM40333) [side 2] + phosphate (MNXM9) [side 2] = L-threonate (MNXM1364438) [side 2] + ATP (MNXM3) [side 2] + H2O (WATER) [side 2]
Mass and charge balanced. Transport between compartments.

The same reaction in each source database:
- BiGG: ADP C10H12N5O10P2 [cytosol] + H+ [cytosol] + Phosphate [cytosol] + L-Threonate [extracellular] = ATP C10H12N5O13P3 [cytosol] + H2O H2O [cytosol] + L-Threonate [cytosol]
- VMH: Water [cytosol] + ATP [cytosol] + L-threonate [cytosol] => h [cytosol] + ADP [cytosol] + hydrogenphosphate [cytosol] + L-threonate [extracellular]

Names: Transport of L-Threonate by Active Transport

Source identifiers: BiGG THRNTt, VMH THRNTt
MetaNetX MNXR162982
